AT1G06100, delta-9 desaturase-like 2 protein (Arabidopsis thaliana)

Lipid-related gene in the LIPID MAPS Proteome Database (LMP010122). Gene ID 837119. UniProt Q9LND8.

Synonyms: T21E18.15; T21E18_15
Alternate names: delta-9 desaturase-like 2 protein
EC Number: 1.14.19.-
Cofactor: Name=Fe cation; Xref=ChEBI:CHEBI:24875; Evidence={ECO:0000250};
Pathway: Lipid metabolism; polyunsaturated fatty acid biosynthesis.
Similarity: Belongs to the fatty acid desaturase family. {ECO:0000305}.
Subcellular Location: Endoplasmic reticulum membrane {ECO:0000250}; Multi-pass membrane protein {ECO:0000250}.
BioCyc pathways: glycolipid desaturation
GO function: oxidoreductase activity, acting on paired donors, with oxidation of a pair of donors resulting in the reduction of molecular oxygen to two molecules of water (IEA)
GO process: unsaturated fatty acid biosynthetic process (IEA)
GO component: endoplasmic reticulum (IEA); integral component of membrane (IEA)
Domains: Fatty acid desaturase, type 1; Fatty acid desaturase, type 1, core